Curated chemical-gene interactions, Comparative Toxicogenomics Database
Organism: organism not stated

The compound affects the localization of protein:
- PRKCD (PMID 16361709)

The compound results in decreased activity of protein:
- PTDSS1 (PMID 24241535)

Interactions in context:
- KCNQ3 protein binds to the compound (PMID 34509475)
- PTDSS1 protein results in increased chemical synthesis of the compound (PMID 24241535)

Compound: Phosphatidylserines (MeSH D010718)
